MIR1200 (Homo sapiens): relations recorded in Comparative Toxicogenomics Database

MIR1200 is affected by Radon [PMID 23294299]; benzo[a]pyrene [PMID 27901495].